LPS lipid A biosynthesis in Burkholderia mallei (strain ATCC 23344)

Class: Bacterial outer membrane biogenesis

Member: Bifunctional protein GlmU, gene glmU (BMA3380), UniProt Q62EP0, EC 2.7.7.23, 2.3.1.157
  alpha-D-glucosamine 1-phosphate + acetyl-CoA = N-acetyl-alpha-D-glucosamine 1-phosphate + CoA + H(+) [RHEA:13725]
  N-acetyl-alpha-D-glucosamine 1-phosphate + UTP + H(+) = UDP-N-acetyl-alpha-D-glucosamine + diphosphate [RHEA:13509]
  Cofactors: Mg(2+)
  Location: Cytoplasm
  Evidence for the pathway: by sequence model
Member: Lipid-A-disaccharide synthase, gene lpxB (BMA1542), UniProt Q62JD7, EC 2.4.1.182
  a lipid X + a UDP-2-N,3-O-bis[(3R)-3-hydroxyacyl]-alpha-D-glucosamine = a lipid A disaccharide + UDP + H(+) [RHEA:67828]
  Function: Condensation of UDP-2,3-diacylglucosamine and 2,3-diacylglucosamine-1-phosphate to form lipid A disaccharide, a precursor of lipid A, a phosphorylated glycolipid that anchors the lipopolysaccharide to the outer membrane of the cell.
  Evidence for the pathway: by sequence model
Member: UDP-3-O-acylglucosamine N-acyltransferase, gene lpxD (BMA1545), UniProt Q62JD4, EC 2.3.1.191
  a UDP-3-O-[(3R)-3-hydroxyacyl]-alpha-D-glucosamine + a (3R)-hydroxyacyl-[ACP] = a UDP-2-N,3-O-bis[(3R)-3-hydroxyacyl]-alpha-D-glucosamine + holo-[ACP] + H(+) [RHEA:53836]
  Evidence for the pathway: by sequence model
